Relations of Homo sapiens RALYL in Comparative Toxicogenomics Database, through Pathway Commons

RALYL is affected by 3',5'-cyclic UMP; Arsenic [PMID 25304211]; aflatoxin B1 [PMID 27153756]; benzo[a]pyrene [PMID 27901495]; clozapine [PMID 34122009]; methylmercury chloride [PMID 23179753]; paracetamol [PMID 26690555]; rotenone [PMID 29955902]; silicon dioxide [PMID 25895662].